Fluticasone
Ovis aries, Comparative Toxicogenomics Database, MeSH D000068298

Fluticasone binds to protein:
- PGR (PMID 16507850)
